licochalcone A
Rattus norvegicus, Comparative Toxicogenomics Database, MeSH C070840

Licochalcone A results in decreased activity of protein:
- SLCO1B1 (PMID 32259555)

Interactions in context:
- [licochalcone A results in decreased activity of SLCO1B1 protein] which results in decreased uptake of Bosentan (PMID 32259555)
- [licochalcone A results in decreased activity of SLCO1B1 protein] which results in decreased uptake of Methotrexate (PMID 32259555)

Effects on cell and tissue processes:
- licochalcone A inhibits the reaction [Bosentan results in increased positive regulation of bile acid secretion], in Serum (PMID 32259555)
